Relations of Homo sapiens FOXQ1 in Comparative Toxicogenomics Database, through Pathway Commons
Gene-to-gene relations here were derived automatically, often by joining two papers through a shared chemical. They need not mean that one gene acts on the other.

FOXQ1 controls expression of DACH1 [PMID 27129776]; MYC [PMID 27129776].
FOXQ1 has its expression controlled by NOG [PMID 27188386].
FOXQ1 is affected by 17beta-estradiol [PMID 20106945]; 2,3,7,8-tetrachlorodibenzodioxine [PMID 17690134, 17961207, 18691609, 19770486, 19933214, 20055451 and 7 more]; BKM120 [PMID 36139627]; N(alpha)-methyl-L-tryptophan [PMID 31054353]; N-Nitrosopyrrolidine [PMID 32234424]; acetaldehyde [PMID 23416264]; aflatoxin B1 [PMID 20106945, 27153756, 32234424]; aflatoxin M1 [PMID 30928695]; antimonite [PMID 32076005]; arsenite(3-) [PMID 32076005]; benzo[a]pyrene [PMID 19770486, 20106945, 21715664, 21802500]; benzo[a]pyrene diol epoxide I [PMID 19150397]; bis(2-ethylhexyl) phthalate [PMID 31163220]; bisphenol A [PMID 25181051, 27685785, 30903817, 30951980, 34585602]; bisphenol F [PMID 30951980, 33476716]; calcitriol [PMID 16002434]; carbamazepine [PMID 25979313]; cisplatin [PMID 27392435]; cyclosporin A [PMID 20106945, 25562108, 27989131]; dexamethasone [PMID 25047013]; diallyl trisulfide [PMID 27129776]; dorsomorphin [PMID 27188386]; indometacin [PMID 16984733]; leflunomide [PMID 28988120]; paracetamol [PMID 21420995, 29067470].
FOXQ1 is affected by pentanal [PMID 26079696]; poly(ethylene glycol) [PMID 24888373]; polychlorobiphenyl [PMID 21334430]; sodium arsenite [PMID 29301061]; sotorasib [PMID 36139627]; sulforaphane [PMID 31838189]; trametinib [PMID 36139627]; trichostatin A [PMID 24935251]; urethane [PMID 28818685]; valproic acid [PMID 23179753, 25979313, 26272509, 27188386, 28001369, 29154799].